Candidate Homo sapiens genes, from OCR of the figure and alias matching: TREM2, TLR4, NLRP3
Candidate Mus musculus genes, from OCR of the figure and alias matching: Pd, Trem2, Nlrp3

Caption: TREM2 and neuroinflammation. TLR4 mediated NLRP3 inflammasome activation in central nervous system (CNS) through regulation of NF-κB signaling pathway. NLRP3 inflammasome recruited and activated caspase-1, produced IL-1β by shearing pro-IL-1β and then induced neuroinflammation, which could damage dopamine neurons. However, TREM2 negatively regulated TLR4-mediated these neuroinflammatory signaling activation.
Paper: Targeting TREM2 for Parkinson’s Disease: Where to Go?. Xiao-xian Li, et al. Front Immunol. 2021;12:795036. PMC8740229, F2
Pathway figure: Targeting TREM2 for Parkinson’s Disease: Where to Go?
